Equation: dihydrosanguinarine + NAD(+) = sanguinarine + NADH
Participants:
- dihydrosanguinarine: CHEBI:17209; formula C20H15NO4, charge 0; SMILES CN1Cc2c(ccc3c2OCO3)-c2ccc3cc4c(cc3c21)OCO4
- NAD(+) [NAD(1−)]: CHEBI:57540; formula C21H26N7O14P2, charge -1; SMILES NC(=O)c1ccc[n+]([C@@H]2O[C@H](COP(=O)([O-])OP(=O)([O-])OC[C@H]3O[C@@H](n4cnc5c(N)ncnc54)[C@H](O)[C@@H]3O)[C@@H](O)[C@H]2O)c1
- sanguinarine: CHEBI:17183; formula C20H14NO4, charge 1; SMILES C[n+]1cc2c3c(ccc2c2ccc4cc5c(cc4c21)OCO5)OCO3
- NADH [NADH(2−)]: CHEBI:57945; formula C21H27N7O14P2, charge -2; SMILES NC(=O)C1=CN([C@@H]2O[C@H](COP(=O)([O-])OP(=O)([O-])OC[C@H]3O[C@@H](n4cnc5c(N)ncnc54)[C@H](O)[C@@H]3O)[C@@H](O)[C@H]2O)C=CC1
Reaction SMILES (left to right): CN1C/C2=C(/C=C\C3=C2OCO3)C2=C1\C1=C\C3=C(/C=C1/C=C\2)OCO3.NC(=O)C1=CC=C[N+]([C@@H]2O[C@H](COP(=O)([O-])OP(=O)([O-])OC[C@H]3O[C@@H](N4C=NC5=C4N=CN=C5N)[C@H](O)[C@@H]3O)[C@@H](O)[C@H]2O)=C1>>C[N+]1=CC2=C(C=CC3=C2OCO3)C2=C1C1=C(C=C2)C=C2OCOC2=C1.NC(=O)C1=CN([C@@H]2O[C@H](COP(=O)([O-])OP(=O)([O-])OC[C@H]3O[C@@H](N4C=NC5=C4N=CN=C5N)[C@H](O)[C@@H]3O)[C@@H](O)[C@H]2O)C=CC1
Status: approved, chemically balanced.

Enzymes curated in Swiss-Prot (1 proteins, 1 organisms):
- Eschscholzia californica (California poppy): SARED1 (D5JWB3; experimental; PMID:17080644, PMID:20378534)

Literature: PMID:17080644, PMID:20378534

Enzyme classification: EC 1.3.1.107, sanguinarine reductase
Cross-references: MetaCyc RXN-9276; KEGG R10798
Rhea entry RHEA:41660.
